MNXR163042: Metabolism (Formation/Degradation) of TrpAlaPro

Reaction: L-alanine (MNXM1105732) + L-proline (MNXM114) + L-tryptophan (MNXM741553) = Tryptophanyl-Alanyl-Proline (MNXM744925) + 2 H2O (WATER)
Mass and charge balanced.
Compounds:
- L-alanine (MNXM1105732; chebi:57972), C3H7NO2, charge 0, SMILES C[C@H]([NH3+])C(=O)[O-]
- L-proline (MNXM114; chebi:60039), C5H9NO2, charge 0, SMILES O=C([O-])[C@@H]1CCC[NH2+]1
- L-tryptophan (MNXM741553; chebi:57912), C11H12N2O2, charge 0, SMILES [NH3+][C@@H](CC1=CNC2=C1C=CC=C2)C(=O)[O-]
- Tryptophanyl-Alanyl-Proline (MNXM744925; biggM:trpalapro), C19H24N4O4, charge 0, SMILES C[C@H](NC(=O)[C@@H](N)CC1=CNC2=C1C=CC=C2)C(=O)N1CCC[C@H]1C(=O)O
- H2O (WATER; mnx:WATER), H2O, charge 0, SMILES [H]O[H]

The same reaction in each source database:
- BiGG TRPALAPROr (Metabolism (Formation/Degradation) of TrpAlaPro): L-Alanine + L-Proline + L-Tryptophan = 2 H2O H2O + Tryptophanyl-Alanyl-Proline
- VMH TRPALAPROr: 2 Water + Tryptophanyl-Alanyl-Proline => L-alanine + L-tryptophan + L-proline
